Caption: Simplified overview of the (engineered) oxidation of methanol, the endogenous pathway for formaldehyde oxidation, and the synthetic pathway for the assimilation of formaldehyde via the RuMP pathway in the context of the central carbon metabolism of C. glutamicum. Abbreviations: oxPPP/redPPP, oxidative/reductive pentose phosphate pathway; MDH, methanol dehydrogenase; AdhA, alcohol dehydrogenase; FADH, formaldehyde dehydrogenase; FDH, formate dehydrogenase; HPS, 3-hexulose-6-phosphate synthase; PHI, 6-phosphate-3-hexuloisomerase; PFK, phosphofructokinase; FBA, fructose bisphosphate aldolase; TPI, triosephosphate isomerase; 6PG, 6-phosphogluconate; Ru5P, ribulose-5-phosphate; H6P, hexulose-6-phosphate; F6P, fructose-6-phosphate; FBP, fructose-1,6-bisphosphate; GAP, glyceraldehyde-3-phosphate; DHAP, dihydroxyacetone phosphate; PYR, pyruvate. The three enzymes (MDH, HPS, and PHI) necessary for establishing a synthetic pathway for methanol oxidation and formaldehyde assimilation in C. glutamicum are circled.
Paper: Metabolic Engineering of Corynebacterium glutamicum for Methanol Metabolism. Sabrina Witthoff, et al. Appl Environ Microbiol. 2015 Mar;81(6):2215-2225. PMC4345391, F1
Pathway figure: Simplified overview of the (engineered) oxidation of methanol, the endogenous pathway for formaldehyde oxidation, and the synthetic pathway for the assimilation of formaldehyde via the RuMP pathway in the context of the central carbon metabolism of C
